Organism: Saccharomyces cerevisiae S288C
Source: Saccharomyces Genome Database

Targets (3):
- LMO1 (YLL007C), Lmo1p: microarray RNA expression level
- INP54 (YOL065C), phosphoinositide 5-phosphatase INP54: microarray RNA expression level
- FRE7 (YOL152W), putative ferric-chelate reductase: microarray RNA expression level

Regulator: RTG1
Regulator gene: YOL067C, Rtg1p
